Reaction: alpha-Kdo-(2->4)-alpha-Kdo-(2->6)-lipid IVA (E. coli) (MNXM1104740) + 2-oxoglutarate (MNXM1368744) + O2 (MNXM735438) = CO2 (MNXM13) + KO-KDO-LIPID A (MNXM147493) + succinate (MNXM25)
Not balanced or not checked.
Compounds:
- alpha-Kdo-(2->4)-alpha-Kdo-(2->6)-lipid IVA (E. coli) (MNXM1104740; chebi:60365), C84H148N2O37P2, charge -6, SMILES CCCCCCCCCCC[C@@H](O)CC(=O)N[C@H]1[C@H](OC[C@H]2O[C@H](OP(=O)([O-])[O-])[C@H](NC(=O)C[C@H](O)CCCCCCCCCCC)[C@@H](OC(=O)C[C@H](O)CCCCCCCCCCC)[C@@H]2O)O[C@H](CO[C@]2(C(=O)[O-])C[C@@H](O[C@]3(C(=O)[O-])C[C@@H](O)[C@@H](O)[C@@H]([C@H](O)CO)O3)[C@@H](O)[C@@H]([C@H](O)CO)O2)[C@@H](OP(=O)([O-])[O-])[C@@H]1OC(=O)C[C@H](O)CCCCCCCCCCC
- 2-oxoglutarate (MNXM1368744; chebi:16810), C5H4O5, charge -2, SMILES O=C([O-])CCC(=O)C(=O)[O-]
- O2 (MNXM735438; chebi:15379), O2, charge 0, SMILES O=O
- CO2 (MNXM13; chebi:16526), CO2, charge 0, SMILES O=C=O
- KO-KDO-LIPID A (MNXM147493; biggM:kokdolipidA)
- succinate (MNXM25; chebi:30031), C4H4O4, charge -2, SMILES O=C([O-])CCC(=O)[O-]

The same reaction in each source database:
- BiGG: CO2 CO2 + Succinate + KO-KDO-LIPID A = 2-Oxoglutarate + KDO(2)-lipid IV(A) + O2 O2

Names: KO-KDO tetra-acyl lipid A synthesis from KDO2 tetra-acyl lipid A

Source identifiers: BiGG KOKDO_LIPAtetra
MetaNetX MNXR100942
